Organism: Canis lupus familiaris (Dog) (Canis familiaris)

Sub-pathway: (S)-allantoin from urate
Step 1 of 3: Uricase, gene UOX, UniProt Q5FZI9, EC 1.7.3.3
  urate + O2 + H2O = 5-hydroxyisourate + H2O2 [RHEA:21368]
  Location: Peroxisome

Pathway: urate degradation (purine metabolism) in Canis lupus familiaris (Dog) (Canis familiaris).
